BTN1A1 (butyrophilin subfamily 1 member A1)
Homo sapiens, CollecTRI2

Regulator class: candidate transcription cofactor
Content: signed links from curated resources and from text mining of abstracts (ExTRI2); counts in brackets are statements of an increase or a decrease

Activated targets (2):
- VCAN (versican): ExTRI2; PMID 19922873
- IL2 (interleukin 2): ExTRI2; PMID 10719246

Repressed targets (4):
- TJP1 (tight junction protein 1): ExTRI2; PMID 29123028
- OCLN (occludin): ExTRI2 (2 up, 1 down); PMID 35041644, 29123028
- CLDN11 (claudin 11): ExTRI2; PMID 29123028
- GJA1 (gap junction protein alpha 1): ExTRI2; PMID 29123028
